Relations of Homo sapiens DNAI7 in Comparative Toxicogenomics Database, through Pathway Commons

DNAI7 is affected by S-(1,2-dichlorovinyl)-L-cysteine [PMID 35811015]; aflatoxin B1 [PMID 27153756, 30157460]; benzo[a]pyrene [PMID 22228805, 32234424]; benzo[e]pyrene [PMID 30157460]; bisphenol A [PMID 28505145, 31601247]; butanal [PMID 26079696]; clothianidin [PMID 31626844]; diethylstilbestrol [PMID 19371625]; fulvestrant [PMID 31601247]; lipopolysaccharide [PMID 35811015]; methapyrilene [PMID 30157460]; methyl methanesulfonate [PMID 23649840]; perfluorononanoic acid [PMID 25812627]; perfluorooctane-1-sulfonic acid [PMID 25812627]; propanal [PMID 26079696]; silicon dioxide [PMID 25895662]; sodium arsenite [PMID 28589171, 29319823]; valproic acid [PMID 29154799]; vorinostat [PMID 27188386].